Regulon: Rex1 regulon
Species: Thermosipho melanesiensis BI429
Database: RegPrecise 3
Biological process: Energy metabolism
Effector: NADH
Regulator family: Rex
Regulator locus tag: Tmel_0489
Regulog: Rex1 - Thermotogales
Regulator type: Transcription factor
Regulation mode: repressor
Size: 7 genes in 1 operons
Method: comparative genomics reconstruction; positions are relative to the first gene's start codon

Regulated operons:
Operon TM1420-TM1421-TM1423-hydC-hydB-hydA-rex1
  Site: TCGTGAAAAATATAACGT at -43 (score 5.1)
  TM1420 (Tmel_0495): Fe-hydrogenase, thioredoxin subunit, 2Fe-2S cluster binding protein
  TM1421 (Tmel_0494): Fe-hydrogenase, 2Fe-2S iron-sulfur cluster binding protein
  TM1423 (Tmel_0493): predicted protein serine/threonine phosphatase
  hydC (Tmel_0492): Fe-hydrogenase, gamma subunit, FeS cluster containing
  hydB (Tmel_0491): Fe-hydrogenase, beta subunit, FeS cluster, FMN, NAD(P)H dehydrogenase activity
  hydA (Tmel_0490): Fe-hydrogenase, alpha subunit, FeS cluster, hydrogenase activity
  rex1 (Tmel_0489): Redox sensitive transcriptional regulator paralog, Rex family
